Measured equilibrium constants and enthalpies of enzyme-catalysed reactions
2-phospho-D-glycerate(aq) = 3-phospho-D-glycerate(aq)
  Meyerhof O.; Schulz W.; Biochem. Z.; 297 60 (1938). Method: polarimetry.
  - K' 10.8, T 273.15 K, rating C
  - K' 9.5, T 293.15 K, rating C
  - K' 7.9, T 310.15 K, rating C
  - K' 7.6, T 333.15 K, rating C
2-phospho-D-glycerate(aq) = 3-phospho-D-glycerate(aq)
  88GAU Method: spectrophotometry.
  - K' 2.8, T 298.15 K, pH 7.4, rating B
2-phospho-D-glycerate(aq) = 3-phospho-D-glycerate(aq)
  Cowgill R.W.; Pizer L.I.; J. Biol. Chem.; 223 885 (1956). Method: polarimetry. Buffer: imidazole (0.0025 mol dm-3).
  - K' 5, T 310.15 K, pH 6.8, rating B
2-phospho-D-glycerate(aq) = 3-phospho-D-glycerate(aq)
  71BRI/CLA Method: radioactivity.
  - K' 11.9, T 298.15 K, pH 7.4, rating C
2-phospho-D-glycerate(aq) = 3-phospho-D-glycerate(aq)
  Rodwell V.W.; Towne J.C.; Grisolia S.; J. Biol. Chem.; 228 875 (1957). Method: spectrophotometry. Buffer: potassium acetate (0.1 mol dm-3).
  - K' 6.2, T 303.15 K, pH 5.15, rating B
  - K' 6, T 303.15 K, pH 5.43, rating B
  - K' 6.8, T 303.15 K, pH 6.1, rating B
  - K' 5.8, T 303.15 K, pH 6.65, rating B
  - K' 6, T 303.15 K, pH 4.6, rating B
  - K' 6.6, T 303.15 K, pH 5.01, rating B
  - K' 6.3, T 303.15 K, pH 5.7, rating B
2-phospho-D-glycerate(aq) = 3-phospho-D-glycerate(aq)
  Meyerhof O.; Kiessling W.; Biochem. Z.; 280 99 (1935). Method: polarimetry.
  - K' 4, T 301.15 K, rating B
2-phospho-D-glycerate(aq) = 3-phospho-D-glycerate(aq)
  Lowry O.H.; Passonneau J.V.; J. Biol. Chem.; 239 31 (1964). Method: fluorimetry. Buffer: phosphate (0.04 mol dm-3).
  - K' 9.8, T 311.15 K, pH 7, rating A
2-phospho-D-glycerate(aq) = 3-phospho-D-glycerate(aq)
  Grisolia S.; Carreras J.; Methods Enzymol.; 42 435 (1975). Method: polarimetry and spectrophotometry. Buffer: Tris (0.033 mol dm-3) + HCl.
  - K' 6.3, T 303.15 K, pH 5.6, rating C
  - K' 5, T 310.15 K, pH 6.8, rating C
  - K' 5.1, T 298.15 K, pH 6, rating C
2-phospho-D-glycerate(aq) = 3-phospho-D-glycerate(aq)
  Meyerhof O.; Oesper P.; J. Biol. Chem.; 179 1371 (1949). Method: polarimetry.
  - K' 6, T 297.15 K, rating C
2-phospho-D-glycerate(aq) = 3-phospho-D-glycerate(aq)
  74CLA/BIR Method: spectrophotometry.
  - K' 8.65, T 303.15 K, pH 5.42, I 0.065 M, rating A
  - K' 10.5, T 303.15 K, pH 6.45, I 0.065 M, rating A
  - K' 11.59, T 303.15 K, pH 7.5, I 0.065 M, rating A
  - K' 11.65, T 303.15 K, pH 7.89, I 0.065 M, rating A
  - K' 9.81, T 293.15 K, pH 6.22, I 0.065 M, rating A
  - K' 11.28, T 293.15 K, pH 7.24, I 0.065 M, rating A
  - K' 11.74, T 293.15 K, pH 8.06, I 0.065 M, rating A
  - K' 11.3, T 303.15 K, pH 7.4, pMg 1.34, I 0.046 M, rating A
  - K' 11.31, T 303.15 K, pH 7.4, pMg 1.48, I 0.032 M, rating A
  - K' 11.64, T 303.15 K, pH 7.4, pMg 1.34, I 0.059 M, rating A
  - K' 10.45, T 303.15 K, pH 7.45, I 0.3 M, rating A
  - K' 11.36, T 303.15 K, pH 7.4, pMg 1.48, I 0.038 M, rating A
  - K' 10.02, T 303.15 K, pH 6.2, I 0.065 M, rating A
  - K' 11.4, T 303.15 K, pH 7.1, I 0.065 M, rating A
  - K' 10.72, T 303.15 K, pH 6.66, I 0.065 M, rating A
  - K' 11.14, T 303.15 K, pH 7.8, I 0.3 M, rating A
  - K' 11.11, T 303.15 K, pH 7.4, pMg 1.34, I 0.085 M, rating A
  - K' 10.43, T 303.15 K, pH 7.01, I 0.3 M, rating A
  - K' 11.47, T 303.15 K, pH 8.12, I 0.3 M, rating A
  - K' 10.84, T 303.15 K, pH 7.55, I 0.3 M, rating A
  - K' 11.1, T 303.15 K, pH 7.89, I 0.3 M, rating A
  - K' 10.06, T 303.15 K, pH 6.97, I 0.3 M, rating A
2-phospho-D-glycerate(aq) = 3-phospho-D-glycerate(aq)
  Hill B.; Attwood M.M.; J. Gen. Microbiol.; 96 185 (1976). Method: enzymatic assay and spectrophotometry. Buffer: imidazole (0.05 mol dm-3) + HCl.
  - K' 11.3, T 303.15 K, pH 7.3, rating B
2-phospho-D-glycerate(aq) = 3-phospho-D-glycerate(aq)
  Meyerhof O.; Kiessling W.; Biochem. Z.; 276 239 (1935). Method: polarimetry.
  - K' 7.3, T 273.15 K, rating C
  - K' 3.45, T 311.15 K, rating C
  - K' 2.3, T 333.15 K, rating C
  - K' 3.85, T 301.15 K, rating C
2-phospho-D-glycerate(aq) = 3-phospho-D-glycerate(aq)
  78ROS/DUB Method: radioactivity.
  - K' 12.7, T 298.15 K, pH 7.5, rating C
2-phospho-D-glycerate(aq) = 3-phospho-D-glycerate(aq)
  Grisolia S.; Methods Enzymol.; 5 236 (1962). Method: spectrophotometry. Buffer: Tris (0.033 mol dm-3) + HCl.
  - K' 6.1, T 303.15 K, pH 7, rating C
2-phospho-D-glycerate(aq) = 3-phospho-D-glycerate(aq)
  Chiba H.; Sugimoto E.; Bull. Agric. Chem. Soc. Jpn.; 23 207 (1959). Method: polarimetry. Buffer: acetate.
  - K' 5.3, T 298.15 K, pH 5.4, rating C
  - K' 5.1, T 298.15 K, pH 6.5, rating C
  - K' 5.25, T 298.15 K, pH 7.2, rating C
  - K' 4.9, T 298.15 K, pH 5, rating C
  - K' 5.35, T 298.15 K, pH 5.9, rating C
2-phospho-D-glycerate(aq) = 3-phospho-D-glycerate(aq)
  Guynn R.W.; Arch. Biochem. Biophys.; 218 14 (1982). Method: spectrophotometry. Buffer: potassium phosphate (0.025 mol dm-3).
  - K' 10.6, T 311.15 K, pH 6.86, pMg 3.23, I 0.25 M, rating A
  - K' 11.3, T 311.15 K, pH 6.83, pMg 3.22, I 0.25 M, rating A
  - K' 10.5, T 311.15 K, pH 6.66, pMg 2.34, I 0.25 M, rating A
  - K' 10.6, T 311.15 K, pH 6.65, pMg 2.33, I 0.25 M, rating A
  - K' 10.3, T 311.15 K, pH 6.79, pMg 2.34, I 0.25 M, rating A
  - K' 10.8, T 311.15 K, pH 6.57, pMg 2.03, I 0.25 M, rating A
  - K' 10.8, T 311.15 K, pH 6.68, pMg 2.05, I 0.25 M, rating A
  - K' 10.4, T 311.15 K, pH 6.72, pMg 2.04, I 0.25 M, rating A
  - K' 11, T 311.15 K, pH 6.7, pMg 2.04, I 0.25 M, rating A
  - K' 10.8, T 311.15 K, pH 6.48, pMg 1.84, I 0.25 M, rating A
  - K' 10.9, T 311.15 K, pH 6.65, pMg 1.85, I 0.25 M, rating A
  - K' 11.3, T 311.15 K, pH 6.63, pMg 1.85, I 0.25 M, rating A
  - K' 10.7, T 311.15 K, pH 6.76, pMg 3.23, I 0.25 M, rating A
  - K' 10.7, T 311.15 K, pH 6.78, pMg 3.23, I 0.25 M, rating A
  - K' 11.3, T 311.15 K, pH 6.76, pMg 2.33, I 0.25 M, rating A
  - K' 11, T 311.15 K, pH 6.48, pMg 1.84, I 0.25 M, rating A
2-phospho-D-glycerate(aq) = 3-phospho-D-glycerate(aq)
  Ito N.; Grisolia S.; J. Biol. Chem.; 234 242 (1959).
  - K' 8, T 303.15 K, rating D

Thermodynamics of the reactions of phosphoglycerate mutase (EC 5.4.2.1), NIST TECRDB.